Reaction: glycylglycine + L-arginine = Arginyl-Glycyl-Glycine + H2O
Mass and charge balanced.

The same reaction in each source database:
- BiGG: H2O H2O + Arginyl-Glycyl-Glycine = L-Arginine + Glycylglycine C4H8N2O3
- VMH: L-arginine + Glycyl-glycine => Water + Arginyl-Glycyl-Glycine

Names: Metabolism (Formation/Degradation) of ArgGlyGly

Source identifiers: BiGG ARGGLYGLYr, VMH ARGGLYGLYr
MetaNetX MNXR154726
